dimethomorph
organism not stated, Comparative Toxicogenomics Database, MeSH C076154

Dimethomorph affects the expression of:
- PLAUR, SERPINE1 (PMID 21788198)

Dimethomorph results in decreased expression of:
- CCL2 (PMID 21788198)
